Regulated entity: 1-phosphatidyl-1D-myo-inositol 4-phosphate
Type: small molecule
Organism: Homo sapiens
Identifier: CHEBI:17526

Curated causal relations that act on it:
PI4K2B (Phosphatidylinositol 4-kinase type 2-beta) up-regulates the quantity of 1-phosphatidyl-1D-myo-inositol 4-phosphate (small molecule) by chemical modification.
  Evidence (PMID 10101268; Homo sapiens): The enzymes PtdIns 4-kinase (PI4K, for nomenclature see [3]) and PtdIns(4)P 5-kinase (PI4P5K) catalyse the phosphorylation of PtdIns at the D4 and consecutively at the D5 position.

PI4KA (Phosphatidylinositol 4-kinase alpha) up-regulates the quantity of 1-phosphatidyl-1D-myo-inositol 4-phosphate (small molecule) by chemical modification.
  Evidence (PMID 10101268; Homo sapiens): The enzymes PtdIns 4-kinase (PI4K, for nomenclature see [3]) and PtdIns(4)P 5-kinase (PI4P5K) catalyse the phosphorylation of PtdIns at the D4 and consecutively at the D5 position.

1-phosphatidyl-1D-myo-inositol(1-) (small molecule) up-regulates the quantity of 1-phosphatidyl-1D-myo-inositol 4-phosphate (small molecule) as its precursor.
  Evidence (PMID 10101268; Homo sapiens): The enzymes PtdIns 4-kinase (PI4K, for nomenclature see [3]) and PtdIns(4)P 5-kinase (PI4P5K) catalyse the phosphorylation of PtdIns at the D4 and consecutively at the D5 position.